Glycolysis in Cryphonectria parasitica (Chestnut blight fungus) (Endothia parasitica)

Class: Carbohydrate degradation

Sub-pathway: pyruvate from D-glyceraldehyde 3-phosphate
Step 1 of 5: Glyceraldehyde-3-phosphate dehydrogenase, UniProt P19089, EC 1.2.1.12
  D-glyceraldehyde 3-phosphate + phosphate + NAD(+) = (2R)-3-phospho-glyceroyl phosphate + NADH + H(+) [RHEA:10300]
  Location: Cytoplasm
Step 4 of 5: Enolase, gene ENO1, UniProt Q6RG04, EC 4.2.1.11
  (2R)-2-phosphoglycerate = phosphoenolpyruvate + H2O [RHEA:10164]
  Cofactors: Mg(2+)
  Location: Cytoplasm
